MNXR99442: fatty-acid-synthase---tetra-methyl-hexacosanoic-acid

Reaction: (S)-methylmalonyl-CoA + Tri-methyl lignoceric acid + 2 NADPH = CO2 + 2 NADP(+) + Tetra-methyl hexacosanoate + CoA + H2O
Not balanced or not checked.

The same reaction in each source database:
- ModelSEED rxn10739 (fatty-acid-synthase---tetra-methyl-hexacosanoic-acid; FASm2602; fatty acid synthase - tetra-methyl hexacosanoic acid): 2 NADPH + 3 H+ + D-methylmalonyl-CoA + tri-methyl lignoceric acid = H2O + 2 NADP + CoA + CO2 + tetra-methyl hexacosanoate
